(1E,3S,4Z)-7-amino-1-{3-[(1E)-prop-1-en-1-yl]oxiran-2-yl}hepta-1,4-dien-3-ol (cpd32239) in ModelSEED biochemistry

formula C12H20NO2, charge 1, mass 210.295; SMILES C/C=C/C1OC1/C=C/[C@@H](O)/C=C\CC[NH3+]; InChIKey DGNXMEQCKQRRCB-NIPRIBPZSA-O

MetaCyc CPD-19930

Formed in:
- O2 + FADH2 + (3Z,5S,6E,8E,10E)-1-aminododeca-3,6,8,10-tetraen-5-ol => H2O + FAD + (1E,3S,4Z)-7-amino-1-{3-[(1E)-prop-1-en-1-yl]oxiran-2-yl}hepta-1,4-dien-3-ol (rxn43047)
Consumed in:
- O2 + FADH2 + (1E,3S,4Z)-7-amino-1-{3-[(1E)-prop-1-en-1-yl]oxiran-2-yl}hepta-1,4-dien-3-ol => H2O + FAD + (1S,2Z)-5-amino-1-(3-{3-[(1E)-prop-1-en-1-yl]oxiran-2-yl}oxiran-2-yl)pent-2-en-1-ol (rxn45591)